# Pore-forming Cytotoxin (PfCTx) Superfamily (Transporter Classification Database)

The PfCTx superfamily consists of proteins, most of them large (between about 500 - 5000 aas), made by a wide range of organisms (a wide range of bacteria and eukaryotes).
1.C.41 - The Tripartite Haemolysin BL (HBL) Family
1.C.105 - The Bacillus thuringiensis Vegetative Insecticidal Protein-3 (Vip3) Family